Oxygen
organism not stated, Comparative Toxicogenomics Database, MeSH D010100

Oxygen deficiency results in increased expression of protein:
- COL4A1, CSRP2, FN1, MMP9, SP1 (PMID 36414118)
- EPAS1, HIF1A (PMID 12606543)
- ABCB1 (PMID 15604272)
- AVP (PMID 20708107)
- CASR (PMID 32659049)
- LGALS3 (PMID 32003113)
- VEGFA (PMID 24128854)

Oxygen deficiency results in increased expression of mRNA:
- PGK1, SOD2 (PMID 23958427)
- CASR (PMID 32659049)
- CSRP2 (PMID 36414118)
- LGALS3 (PMID 32003113)
- MIR210 (PMID 23579275)
- NDRG1 (PMID 12426141)
- VEGFA (PMID 22032632)

Oxygen deficiency results in decreased expression of protein:
- ATG5, BCL2, BECN1, PDCD6IP, TRPC1, TRPC4 (PMID 32003113)
- KLF4 (PMID 36414118)

Oxygen deficiency results in increased expression of:
- CXCL12 (PMID 18227068)
- DDIT4 (PMID 24764117)
- NOS2 (PMID 10823667)

Oxygen deficiency results in increased activity of protein:
- AVPR1A (PMID 20708107)
- HMOX1 (PMID 11356853)

Oxygen results in increased expression of:
- HMOX1 (PMID 9837857)
- TNF (PMID 10781441)

Oxygen deficiency affects the localization of protein:
- HIF1A (PMID 24128854)

Oxygen results in increased hydroxylation of protein:
- HIF1A (PMID 15741220)

Oxygen deficiency results in decreased expression of:
- HSD11B2 (PMID 15199296)

Oxygen deficiency results in increased stability of mRNA:
- NDRG1 (PMID 10910041)

Interactions in context:
- [[APP protein modified form binds to Copper] which results in increased reduction of Copper] which results in increased metabolism of Oxygen (PMID 12192006)
- [[[APP protein modified form binds to Copper] which results in increased reduction of Copper] which results in increased metabolism of Oxygen] which results in increased chemical synthesis of Hydrogen Peroxide (PMID 12192006)
- [[Copper binds to APP protein modified form] which co-treated with Oxygen] results in increased abundance of Hydrogen Peroxide (PMID 20302320)
- [[Copper binds to APP protein modified form] which co-treated with Oxygen] results in increased oxidation of Ascorbic Acid (PMID 20302320)
- [Copper binds to APP protein modified form] which results in increased reduction of Oxygen (PMID 17636872)
- [[Copper binds to APP protein modified form] which results in increased reduction of Oxygen] which results in increased chemical synthesis of Hydrogen Peroxide (PMID 17636872)
- [ARNT protein binds to HIF1A protein] which affects the susceptibility to Oxygen deficiency (PMID 22387692)
- GLO1 protein inhibits the reaction [[Glucose co-treated with Oxygen deficiency] inhibits the reaction [ARNT protein binds to HIF1A protein]] (PMID 18227068)
- [Oxygen deficiency affects the localization of ARNT protein] promotes the reaction [ARNT protein binds to HIF1A protein] (PMID 11739637)
- [Oxygen deficiency affects the localization of ARNT protein] results in increased activity of [ARNT protein binds to HIF1A protein] (PMID 11739637)
- Oxygen deficiency promotes the reaction [ARNT protein binds to HIF1A protein] (PMID 11739637)
- Oxygen deficiency results in increased activity of [ARNT protein binds to HIF1A protein] (PMID 11739637)
- [Oxygen deficiency results in increased expression of and affects the localization of HIF1A protein] promotes the reaction [HIF1A protein binds to ARNT protein] (PMID 19263519)
- LGALS3 protein affects the reaction [Oxygen deficiency results in decreased expression of ATG5 protein] (PMID 32003113)
- [Oxygen deficiency co-treated with Glucose deficiency] results in increased expression of BAX protein (PMID 24840287)
- Resveratrol inhibits the reaction [[Oxygen deficiency co-treated with Glucose deficiency] results in increased expression of BAX protein] (PMID 24840287)
- LGALS3 protein affects the reaction [Oxygen deficiency results in decreased expression of BCL2 protein] (PMID 32003113)
- [Oxygen deficiency co-treated with Glucose deficiency] results in decreased expression of BCL2 protein (PMID 24840287)
- Resveratrol inhibits the reaction [[Oxygen deficiency co-treated with Glucose deficiency] results in decreased expression of BCL2 protein] (PMID 24840287)
- LGALS3 protein affects the reaction [Oxygen deficiency results in decreased expression of BECN1 protein] (PMID 32003113)
- [Oxygen deficiency co-treated with Glucose deficiency] results in increased activity of CASP3 protein (PMID 24840287)
- Resveratrol inhibits the reaction [[Oxygen deficiency co-treated with Glucose deficiency] results in increased activity of CASP3 protein] (PMID 24840287)
- Docosahexaenoic Acids inhibits the reaction [Oxygen deficiency results in increased expression of CASR mRNA] (PMID 32659049)
- Docosahexaenoic Acids inhibits the reaction [Oxygen deficiency results in increased expression of CASR protein] (PMID 32659049)
- CAT protein promotes the reaction [Oxygen inhibits the reaction [[Fe(III)-EDTA co-treated with NADP co-treated with POR protein] results in increased reduction of sodium chromate(VI)]] (PMID 7741258)
- HIF1A mutant form inhibits the reaction [Oxygen deficiency results in increased expression of CBR1 mRNA] (PMID 24975222)
- HIF1A mutant form inhibits the reaction [Oxygen deficiency results in increased expression of CBR1 protein] (PMID 24975222)
- CSRP2 protein affects the reaction [Oxygen deficiency results in increased expression of COL4A1 protein] (PMID 36414118)
- 4-(5-benzo(1,3)dioxol-5-yl-4-pyridin-2-yl-1H-imidazol-2-yl)benzamide inhibits the reaction [Oxygen deficiency results in increased expression of CSRP2 protein] (PMID 36414118)
- CSRP2 protein affects the reaction [Oxygen deficiency results in increased expression of and affects the localization of YAP1 protein] (PMID 36414118)
- CSRP2 protein affects the reaction [Oxygen deficiency results in increased expression of FN1 protein] (PMID 36414118)
- CSRP2 protein affects the reaction [Oxygen deficiency results in increased expression of MMP9 protein] (PMID 36414118)
- KLF4 protein inhibits the reaction [Oxygen deficiency results in increased expression of CSRP2 protein] (PMID 36414118)
- SP1 protein affects the reaction [Oxygen deficiency results in increased expression of CSRP2 protein] (PMID 36414118)
- Y 27632 inhibits the reaction [Oxygen deficiency results in increased expression of CSRP2 protein] (PMID 36414118)
- GLO1 protein inhibits the reaction [[Glucose co-treated with Oxygen deficiency] results in decreased expression of CXCL12 mRNA] (PMID 18227068)
- GLO1 protein inhibits the reaction [[Glucose co-treated with Oxygen deficiency] results in decreased expression of CXCL12 protein] (PMID 18227068)
- [Glucose co-treated with Oxygen deficiency] inhibits the reaction [HIF1A protein binds to CXCL12 promoter] (PMID 18227068)
- [Glucose co-treated with Oxygen deficiency] results in decreased expression of CXCL12 mRNA (PMID 18227068)
- [Glucose co-treated with Oxygen deficiency] results in decreased expression of CXCL12 protein (PMID 18227068)
- HIF1A protein affects the reaction [Oxygen deficiency results in increased expression of CXCL12] (PMID 18227068)
- GLO1 protein inhibits the reaction [[Glucose co-treated with Oxygen deficiency] promotes the reaction [HIF1A protein binds to CXCR4 promoter]] (PMID 18227068)
- GLO1 protein inhibits the reaction [[Glucose co-treated with Oxygen deficiency] results in decreased expression of CXCR4 mRNA] (PMID 18227068)
- GLO1 protein inhibits the reaction [[Glucose co-treated with Oxygen deficiency] results in decreased expression of CXCR4 protein] (PMID 18227068)
- [Glucose co-treated with Oxygen deficiency] inhibits the reaction [HIF1A protein binds to CXCR4 promoter] (PMID 18227068)
- [CYP2S1 protein co-treated with Oxygen deficiency] results in increased reduction of AQ4N (PMID 23682735)
- [CYP2W1 protein co-treated with Oxygen deficiency] results in increased reduction of AQ4N (PMID 23682735)
- HIF1A protein affects the reaction [Oxygen deficiency results in increased expression of DDIT4 mRNA] (PMID 17307335)
- EGLN1 protein affects the reaction [HIF1A protein affects the susceptibility to Oxygen] (PMID 16899821)
- HIF1A affects the reaction [Oxygen deficiency results in increased expression of EPO mRNA] (PMID 10866824)
- FASL protein results in increased chemical synthesis of Oxygen (PMID 19761405)
- SORT1 protein affects the reaction [FASL protein results in increased chemical synthesis of Oxygen] (PMID 19761405)
- GLO1 protein inhibits the reaction [[Glucose co-treated with Oxygen deficiency] inhibits the reaction [HIF1A protein binds to NOS3 promoter]] (PMID 18227068)
- GLO1 protein inhibits the reaction [[Glucose co-treated with Oxygen deficiency] promotes the reaction [Pyruvaldehyde binds to and results in decreased activity of HIF1A protein]] (PMID 18227068)
- GLO1 protein inhibits the reaction [[Glucose co-treated with Oxygen deficiency] results in decreased expression of NOS3 mRNA] (PMID 18227068)
- GLO1 protein inhibits the reaction [[Glucose co-treated with Oxygen deficiency] results in decreased expression of NOS3 protein] (PMID 18227068)
- [Glucose co-treated with Oxygen deficiency] inhibits the reaction [HIF1A protein binds to NOS3 promoter] (PMID 18227068)
- HIF1A affects the reaction [Oxygen deficiency results in increased expression of NDRG1 mRNA] (PMID 10910041)
- HIF1A protein affects the susceptibility to Oxygen (PMID 16899821)
- HIF1A protein affects the susceptibility to Oxygen deficiency (PMID 18227068, 19539049)
- Iron affects the reaction [HIF1A protein affects the susceptibility to Oxygen] (PMID 16899821)
- Oxygen deficiency results in decreased ubiquitination of and results in decreased degradation of HIF1A protein (PMID 12054621)
- Oxygen deficiency results in increased expression of and affects the localization of HIF1A protein (PMID 19263519)
- Oxygen deficiency results in increased stability of and results in increased expression of HIF1A (PMID 10939628)
- Oxygen results in increased hydroxylation of and results in increased degradation of HIF1A protein (PMID 17382205)
- [Oxygen results in increased hydroxylation of HIF1A protein] promotes the reaction [HIF1A protein modified form binds to VHL protein] (PMID 15741220)
- [[Oxygen results in increased hydroxylation of HIF1A protein] promotes the reaction [HIF1A protein modified form binds to VHL protein]] which results in increased degradation of HIF1A (PMID 15741220)
- protoporphyrin IX inhibits the reaction [Oxygen deficiency results in increased expression of HIF1A protein] (PMID 23624237)
- SERPINA3K protein inhibits the reaction [Oxygen deficiency results in increased expression of ICAM1 protein] (PMID 19324842)
- Oxygen deficiency affects the stability of and affects the activity of IREB2 protein (PMID 12972033)
- Y 27632 inhibits the reaction [Oxygen deficiency results in decreased expression of KLF4 protein] (PMID 36414118)
- LGALS3 protein affects the reaction [Oxygen deficiency results in decreased expression of PDCD6IP protein] (PMID 32003113)
- LGALS3 protein affects the reaction [Oxygen deficiency results in decreased expression of TRPC1 protein] (PMID 32003113)
- LGALS3 protein affects the reaction [Oxygen deficiency results in decreased expression of TRPC4 protein] (PMID 32003113)
- pyrrolidine dithiocarbamic acid inhibits the reaction [Oxygen deficiency results in increased expression of LGALS3 mRNA] (PMID 32003113)
- pyrrolidine dithiocarbamic acid inhibits the reaction [Oxygen deficiency results in increased expression of LGALS3 protein] (PMID 32003113)
- LIF protein inhibits the reaction [[Oxygen deficiency co-treated with Oxygen] results in increased chemical synthesis of Reactive Oxygen Species] (PMID 11524388)
- [Oxygen deficiency co-treated with Glucose deficiency] results in increased expression of MMP3 (PMID 24840287)
- Resveratrol inhibits the reaction [[Oxygen deficiency co-treated with Glucose deficiency] results in increased expression of MMP3] (PMID 24840287)
- [Oxygen deficiency co-treated with Glucose deficiency] results in increased expression of NOS2 protein (PMID 24840287)
- Resveratrol inhibits the reaction [[Oxygen deficiency co-treated with Glucose deficiency] results in increased expression of NOS2 protein] (PMID 24840287)
- [Glucose co-treated with Oxygen deficiency] results in decreased expression of NOS3 mRNA (PMID 18227068)
- [Glucose co-treated with Oxygen deficiency] results in decreased expression of NOS3 protein (PMID 18227068)
- Mannitol inhibits the reaction [Oxygen inhibits the reaction [[Fe(III)-EDTA co-treated with NADP co-treated with POR protein] results in increased reduction of sodium chromate(VI)]] (PMID 7741258)
- Oxygen inhibits the reaction [[Fe(III)-EDTA co-treated with NADP co-treated with POR protein] results in increased reduction of sodium chromate(VI)] (PMID 7741258)
- SERPINA3K protein inhibits the reaction [Oxygen deficiency results in increased expression of TNF protein] (PMID 19324842)
- [SOD1 protein results in increased metabolism of Superoxides] which results in increased chemical synthesis of Oxygen (PMID 11861405)
- [Oxygen deficiency co-treated with Oxygen] results in increased activity of SOD2 protein (PMID 19905985)
- [Oxygen deficiency co-treated with Oxygen] results in increased expression of SOD2 (PMID 19905985)
- SOD2 protein affects the susceptibility to [Oxygen deficiency co-treated with Oxygen] (PMID 19905985)
- 4-(5-benzo(1,3)dioxol-5-yl-4-pyridin-2-yl-1H-imidazol-2-yl)benzamide inhibits the reaction [Oxygen deficiency results in increased expression of SP1 protein] (PMID 36414118)
- Y 27632 inhibits the reaction [Oxygen deficiency results in increased expression of SP1 protein] (PMID 36414118)
- STAT3 protein inhibits the reaction [[Oxygen deficiency co-treated with Oxygen] results in increased chemical synthesis of Reactive Oxygen Species] (PMID 11524388)
- 3,4-dimethoxy-N-((2,2-dimethyl-2H-chromen-6-yl)methyl)-N-phenylbenzenesulfonamide inhibits the reaction [Oxygen deficiency results in increased expression of VEGFA mRNA] (PMID 22032632)
- Oxygen deficiency results in increased expression of and affects the localization of YAP1 protein (PMID 36414118)

Effects on cell and tissue processes:
- [Oxygen deficiency co-treated with Glucose deficiency] affects activation of cysteine-type endopeptidase activity, in Brain, Neurons, Cells, Cultured (PMID 24840287)
- Resveratrol inhibits the reaction [[Oxygen deficiency co-treated with Glucose deficiency] affects activation of cysteine-type endopeptidase activity], in Brain, Neurons, Cells, Cultured (PMID 24840287)
- Oxygen deficiency affects angiogenesis (PMID 24128854)
- Oxygen deficiency results in increased apoptotic process (PMID 17190738)
- Tacrolimus inhibits the reaction [Oxygen deficiency results in increased apoptotic process] (PMID 17190738)
- Oxygen deficiency affects calcium ion homeostasis, in Myocytes, Cardiac (PMID 26874210)
- Oxygen deficiency inhibits the reaction [Arsenic Trioxide results in decreased cell differentiation], in Blood Cells (PMID 16330421)
- Oxygen deficiency inhibits the reaction [Arsenic Trioxide results in increased cell differentiation], in Blood Cells (PMID 16330421)
- Docosahexaenoic Acids inhibits the reaction [Oxygen deficiency results in increased cell migration], in Pulmonary Artery, Myocytes, Smooth Muscle (PMID 32659049)
- Oxygen deficiency results in increased cell migration, in Pulmonary Artery, Myocytes, Smooth Muscle (PMID 32659049)
- Docosahexaenoic Acids inhibits the reaction [Oxygen deficiency results in increased cell population proliferation], in Pulmonary Artery, Myocytes, Smooth Muscle (PMID 32659049)
- Oxygen deficiency results in increased cell population proliferation, in Stem Cells (PMID 23579275)
- Oxygen deficiency results in increased cell population proliferation, in Pulmonary Artery, Myocytes, Smooth Muscle (PMID 32659049)
- Docosahexaenoic Acids inhibits the reaction [Oxygen deficiency affects cellular calcium ion homeostasis], in Pulmonary Artery, Myocytes, Smooth Muscle (PMID 32659049)
- Oxygen deficiency affects cellular calcium ion homeostasis, in Pulmonary Artery, Myocytes, Smooth Muscle (PMID 32659049)
- Docosahexaenoic Acids inhibits the reaction [Oxygen deficiency results in increased cellular metabolic process], in Pulmonary Artery, Myocytes, Smooth Muscle (PMID 32659049)
- Oxygen deficiency results in increased cellular metabolic process, in Pulmonary Artery, Myocytes, Smooth Muscle (PMID 32659049)
- EPO protein inhibits the reaction [Oxygen results in increased membrane lipid catabolic process], in Brain (PMID 19729061)
- [Oxygen deficiency co-treated with Glucose deficiency] affects positive regulation of apoptotic signaling pathway, in Brain, Neurons, Cells, Cultured (PMID 24840287)
- Resveratrol inhibits the reaction [[Oxygen deficiency co-treated with Glucose deficiency] affects positive regulation of apoptotic signaling pathway], in Brain, Neurons, Cells, Cultured (PMID 24840287)
- [Oxygen deficiency co-treated with Glucose deficiency] affects positive regulation of nitric oxide biosynthetic process, in Brain, Neurons, Cells, Cultured (PMID 24840287)
- Resveratrol inhibits the reaction [[Oxygen deficiency co-treated with Glucose deficiency] affects positive regulation of nitric oxide biosynthetic process], in Brain, Neurons, Cells, Cultured (PMID 24840287)
- [Oxygen deficiency results in increased activity of AVPR1A protein] which results in increased regulation of blood pressure, in Blood Vessels (PMID 20708107)
- [Oxygen deficiency results in increased expression of AVP protein] which results in increased regulation of blood pressure, in Blood Vessels (PMID 20708107)
- Oxygen affects response to oxidative stress (PMID 9837857)
- Appetite Depressants promotes the reaction [Oxygen deficiency results in increased vasoconstriction], in Lung, Blood Vessels (PMID 16129789)
